MNXR203935: reaction in the MetaNetX namespace

Reaction: (R)-3-Hydroxytetradecanoyl-[acyl-carrier protein] = trans-Tetradec-2-enoyl-[acyl-carrier protein] + H2O
Not balanced or not checked.
Compounds:
- (R)-3-Hydroxytetradecanoyl-[acyl-carrier protein] (MNXM1563592; vmhM:3hmrsACP), C25H47N2O9PS*, charge -1, SMILES [*]OP(=O)([O-])OCC(C)(C)C(O)C(=O)NCCC(=O)NCCSC(=O)CC(O)CCCCCCCCCCC
- trans-Tetradec-2-enoyl-[acyl-carrier protein] (MNXM1564110; vmhM:tmrs2eACP), C25H45N2O8PS*, charge -1, SMILES [*]OP(=O)([O-])OCC(C)(C)C(O)C(=O)NCCC(=O)NCCSC(=O)C=CCCCCCCCCCCC
- H2O (WATER; mnx:WATER), H2O, charge 0, SMILES [H]O[H]

The same reaction in each source database:
- VMH 3HAD140: (R)-3-Hydroxytetradecanoyl-[acyl-carrier protein] => Water + trans-Tetradec-2-enoyl-[acyl-carrier protein]
